Rxrg, retinoid X receptor gamma (Mus musculus)

Lipid-related gene in the LIPID MAPS Proteome Database (LMP000188). Gene ID 20183. UniProt P28705.

Synonyms: Nr2b3
Map Location: 1 H2.3 1 74.99 cM
Similarity: Belongs to the nuclear hormone receptor family.
Similarity: Contains nuclear receptor DNA-binding domain.
GO function: 9-cis retinoic acid receptor activity (IDA); RNA polymerase II regulatory region sequence-specific DNA binding (IDA); sequence-specific DNA binding (IGI); steroid hormone receptor activity (IEA); zinc ion binding (IEA)
GO process: heart development (IEA); neuron differentiation (IEA); peripheral nervous system development (IEA); positive regulation of transcription from RNA polymerase II promoter (IGI); positive regulation of transcription from RNA polymerase II promoter involved in cellular response to chemical stimulus (IDA); protein homotetramerization (IDA); regulation of myelination (IEA); response to retinoic acid (IEA); retinoic acid receptor signaling pathway (IDA); skeletal muscle tissue development (IEA)
GO component: nucleus (IEA)
Domains: Nuclear hormone receptor, ligand-binding; Nuclear hormone receptor, ligand-binding, core; Retinoid X receptor/HNF4; Steroid hormone receptor; Zinc finger, NHR/GATA-type; Zinc finger, nuclear hormone receptor-type